A drug

Properties
Formula: C16H17N3O4S. H2O
Exact mass: 365.1045
Mol weight: 365.41

Efficacy
Antibacterial, Cell wall biosynthesis inhibitor

Targets
penicillin binding protein

Pathways of the targets
Peptidoglycan biosynthesis (ko00550)

Class
Antibacterial
DG01710  beta-Lactam antibiotic
DG01714  Cephalosporin skeleton group
DG01488  Cephem
DG01774  First-generation cephalosporin

Name of this drug: Cephalexin (USP)
KEGG drug D00906
Also called: Cephalexin monohydrate; Cefalexin; Keftab (TN); Panixine disperdose (TN)

Products
CEPHALEXIN (A-S Medication Solutions), CEPHALEXIN (A-S Medication Solutions), CEPHALEXIN (A-S Medication Solutions), CEPHALEXIN (A-S Medication Solutions), CEPHALEXIN (A-S Medication Solutions), CEPHALEXIN (A-S Medication Solutions), CEPHALEXIN (A-S Medication Solutions), CEPHALEXIN (A-S Medication Solutions), CEPHALEXIN (A-S Medication Solutions), CEPHALEXIN (A-S Medication Solutions), CEPHALEXIN (A-S Medication Solutions), CEPHALEXIN (A-S Medication Solutions), CEPHALEXIN (A-S Medication Solutions), CEPHALEXIN (A-S Medication Solutions), CEPHALEXIN (A-S Medication Solutions), CEPHALEXIN (A-S Medication Solutions), CEPHALEXIN (A-S Medication Solutions), CEPHALEXIN (ADVANCED RX PHARMACY OF TENNESSEE), CEPHALEXIN (ADVANCED RX PHARMACY OF TENNESSEE), CEPHALEXIN (ADVANCED RX PHARMACY OF TENNESSEE), CEPHALEXIN (AMELLA PHARMA), CEPHALEXIN (AVKARE), CEPHALEXIN (Advanced Rx Pharmacy of Tennessee), CEPHALEXIN (American Health Packaging), CEPHALEXIN (Ascend Laboratories), CEPHALEXIN (Ascend Laboratories), CEPHALEXIN (Ascend Laboratories), CEPHALEXIN (Asclemed USA), CEPHALEXIN (Asclemed USA), CEPHALEXIN (Asclemed USA), CEPHALEXIN (Asclemed USA), CEPHALEXIN (Asclemed USA), CEPHALEXIN (Asclemed USA), CEPHALEXIN (Asclemed USA), CEPHALEXIN (Aurobindo Pharma Limited), CEPHALEXIN (Aurobindo Pharma Limited), CEPHALEXIN (Aurobindo Pharma Limited), CEPHALEXIN (Aurobindo Pharma Limited), CEPHALEXIN (AvKARE), CEPHALEXIN (AvPAK), CEPHALEXIN (Bryant Ranch Prepack), CEPHALEXIN (Bryant Ranch Prepack), CEPHALEXIN (Bryant Ranch Prepack), CEPHALEXIN (Bryant Ranch Prepack), CEPHALEXIN (Bryant Ranch Prepack), CEPHALEXIN (Bryant Ranch Prepack), CEPHALEXIN (Bryant Ranch Prepack), CEPHALEXIN (Bryant Ranch Prepack), CEPHALEXIN (Bryant Ranch Prepack), CEPHALEXIN (Bryant Ranch Prepack), CEPHALEXIN (Bryant Ranch Prepack), CEPHALEXIN (Bryant Ranch Prepack), CEPHALEXIN (Bryant Ranch Prepack), CEPHALEXIN (Bryant Ranch Prepack), CEPHALEXIN (Bryant Ranch Prepack), CEPHALEXIN (Bryant Ranch Prepack), CEPHALEXIN (Bryant Ranch Prepack), CEPHALEXIN (Bryant Ranch Prepack), CEPHALEXIN (Bryant Ranch Prepack), CEPHALEXIN (Bryant Ranch Prepack), CEPHALEXIN (Bryant Ranch Prepack), CEPHALEXIN (Bryant Ranch Prepack), CEPHALEXIN (Bryant Ranch Prepack), CEPHALEXIN (Bryant Ranch Prepack), CEPHALEXIN (Bryant Ranch Prepack), CEPHALEXIN (Bryant Ranch Prepack), CEPHALEXIN (Bryant Ranch Prepack), CEPHALEXIN (Bryant Ranch Prepack), CEPHALEXIN (Bryant Ranch Prepack), CEPHALEXIN (Bryant Ranch Prepack), CEPHALEXIN (Bryant Ranch Prepack), CEPHALEXIN (Bryant Ranch Prepack), CEPHALEXIN (Bryant Ranch Prepack), CEPHALEXIN (Bryant Ranch Prepack), CEPHALEXIN (Bryant Ranch Prepack), CEPHALEXIN (Bryant Ranch Prepack), CEPHALEXIN (Bryant Ranch Prepack), CEPHALEXIN (Bryant Ranch Prepack), CEPHALEXIN (Bryant Ranch Prepack), CEPHALEXIN (Bryant Ranch Prepack), CEPHALEXIN (Bryant Ranch Prepack), CEPHALEXIN (Bryant Ranch Prepack), CEPHALEXIN (Chartwell RX), CEPHALEXIN (Chartwell RX), CEPHALEXIN (Chartwell RX), CEPHALEXIN (Coupler LLC), CEPHALEXIN (Coupler), CEPHALEXIN (Cronus Pharma LLC), CEPHALEXIN (DIRECT RX), CEPHALEXIN (Direct_Rx), CEPHALEXIN (Direct_Rx), CEPHALEXIN (HAWAII REPACK), CEPHALEXIN (Lupin Pharmaceuticals), CEPHALEXIN (Lupin Pharmaceuticals), CEPHALEXIN (Major Pharmaceuticals), CEPHALEXIN (Northwind Health Company), CEPHALEXIN (Northwind Health Company), CEPHALEXIN (NuCare Pharmaceuticals), CEPHALEXIN (NuCare Pharmaceuticals), CEPHALEXIN (NuCare Pharmaceuticals), CEPHALEXIN (NuCare Pharmaceuticals), CEPHALEXIN (NuCare Pharmaceuticals), CEPHALEXIN (NuCare Pharmaceuticals), CEPHALEXIN (NuCare Pharmaceuticals), CEPHALEXIN (NuCare Pharmaceuticals), CEPHALEXIN (NuCare Pharmaceuticals), CEPHALEXIN (NuCare Pharmaceuticals), CEPHALEXIN (NuCare Pharmaceuticals), CEPHALEXIN (NuCare Pharmaceuticals), CEPHALEXIN (NuCare Pharmaceuticals), CEPHALEXIN (NuCare Pharmaceuticals), CEPHALEXIN (NuCare Pharmaceuticals), CEPHALEXIN (NuCare Pharmaceuticals), CEPHALEXIN (NuCare Pharmaceuticals), CEPHALEXIN (PD-Rx Pharmaceuticals), CEPHALEXIN (PD-Rx Pharmaceuticals), CEPHALEXIN (PD-Rx Pharmaceuticals), CEPHALEXIN (PD-Rx Pharmaceuticals), CEPHALEXIN (PD-Rx Pharmaceuticals), CEPHALEXIN (PD-Rx Pharmaceuticals), CEPHALEXIN (PD-Rx Pharmaceuticals), CEPHALEXIN (PD-Rx Pharmaceuticals), CEPHALEXIN (Pharma-C), CEPHALEXIN (Preferred Pharmaceuticals), CEPHALEXIN (Preferred Pharmaceuticals), CEPHALEXIN (Preferred Pharmaceuticals), CEPHALEXIN (Preferred Pharmaceuticals), CEPHALEXIN (Preferred Pharmaceuticals), CEPHALEXIN (Preferred Pharmaceuticals), CEPHALEXIN (Preferred Pharmaceuticlas), CEPHALEXIN (Proficient Rx LP), CEPHALEXIN (Proficient Rx LP), CEPHALEXIN (Proficient Rx LP), CEPHALEXIN (Proficient Rx LP), CEPHALEXIN (Proficient Rx LP), CEPHALEXIN (Proficient Rx LP), CEPHALEXIN (QPharma), CEPHALEXIN (QPharma), CEPHALEXIN (QPharma), CEPHALEXIN (QPharma), CEPHALEXIN (REMEDYREPACK), CEPHALEXIN (REMEDYREPACK), CEPHALEXIN (REMEDYREPACK), CEPHALEXIN (REMEDYREPACK), CEPHALEXIN (REMEDYREPACK), CEPHALEXIN (REMEDYREPACK), CEPHALEXIN (REMEDYREPACK), CEPHALEXIN (REMEDYREPACK), CEPHALEXIN (REMEDYREPACK), CEPHALEXIN (Sportpharm LLC), CEPHALEXIN (Sportpharm LLC), CEPHALEXIN (Sportpharm LLC), CEPHALEXIN (Teva Pharmaceuticals USA), CEPHALEXIN (Teva Pharmaceuticals USA), CEPHALEXIN (Teva Pharmaceuticals USA), CEPHALEXIN (Unit Dose Solutions)

Classification
Anatomical Therapeutic Chemical (ATC) classification > J ANTIINFECTIVES FOR SYSTEMIC USE > J01 ANTIBACTERIALS FOR SYSTEMIC USE > J01D OTHER BETA-LACTAM ANTIBACTERIALS > J01DB First-generation cephalosporins > J01DB01 Cefalexin
USP drug classification > Antibacterials > Beta-lactam, Cephalosporins > Cephalexin
Drug groups > Antibacterial > DG01710  beta-Lactam antibiotic > DG01714  Cephalosporin skeleton group > DG01488  Cephem > DG00548  Cephalexin
Drug groups > Antibacterial > DG01774  First-generation cephalosporin > DG00548  Cephalexin
Antimicrobials > Antibacterials > Cell wall biosynthesis inhibitor, beta-lactam > First-generation cephalosporin

Comment
Same as: C08099
ATC code: J01DB01
Chemical structure group: DG00548
Product (DG00548): D00263<JP> D00906<US>

Cross-references
CAS: 23325-78-2
PubChem: 47205806
ChEBI: 3535
LigandBox: D00906
J-GLOBAL: J2.194.820I
